DEGs associated with the plant-pathogen interaction pathway as well as SA- and JA-signalling pathways in R
The overexpression of OsACBP5 protects transgenic rice against necrotrophic, hemibiotrophic and biotrophic pathogens. Saritha Panthapulakkal Narayanan, et al. Sci Rep. 2020;10:14918. PMC7483469, Figure 7

DEGs associated with the plant-pathogen interaction pathway as well as SA- and JA-signalling pathways in R. solani-infected OsACBP5-OEs. The KEGG database– was used for pathway analysis. (A) Increase in the cytosolic Ca2+ concentration by the activation of CNGCs, CDPK and CaM/CML in PTI, is a regulator for production of ROS and NOS which results in the hypersensitive response,. Activation of FLS2 in PTI triggers the MAPK signalling pathway that induces known defence genes for the generation of antimicrobial compounds such as phytoalexins, camalexin and lignin,. Pathogen infection induces RIN4 in ETI, which activates the disease resistant proteins RPM1 and RPS2. RPM1 and RPS2 then trigger a complex formed by HSP90, RAR1 and SGT1 leading to the hypersensitive response–. SGT1 also regulates early R gene-mediated plant defences upon pathogen infection. Up-regulated genes are boxed in red, genes those are not affected are boxed in grey. Those marked with asterisks in this figure have been previously discussed. (B) SA triggers the accumulation NPR1 which activates the TGA transcription factor and PR1 resulting in plant defence,. Activation of JAR1 following pathogen infection catalyses the production of JA-Ile from JA. Production of JA-Ile is crucial for the JA-signalling pathway involving COI1, JAZ and MYC2 leading to plant defence,. Up-regulated genes are boxed in red.

Text mining of the figure suggests these Homo sapiens genes: SUGT1, NPR1, RPS5, KRIT1, BCR, RPS2, COIL, MAP3K1, ZNF346, RAB40C, HSP90B1, TRAP1, HSP90AB1, TMEM37
